This is a simplified version of the canonical nuclear factor kappa B cell (NFKB) pathway that is negatively regulated by A20 binding inhibitor of NFKB (ABIN1) function
TNIP1/ABIN1 and lupus nephritis: review. Makayla P Brady, et al. Lupus Sci Med. 2020;7(1):e000437. PMC7597513, F2

This is a simplified version of the canonical nuclear factor kappa B cell (NF-κB) pathway that is negatively regulated by A20 binding inhibitor of NF-κB (ABIN1) function. Other reviews describe NF-kB signalling and ABIN1 interactions and NF-κB regulation in greater detail. In brief, ABIN1 negatively regulates NF-kB by binding to polyubiquitin moieties on (TAK1, NEMO) inhibiting phosphorylation and degradation of inhibitor of κB-α (IkB-α), preventing nuclear translocation of NF-kB and inhibiting transcription of target immune regulators. Created with Biorender.com. IKK, IκB kinase; TLR, Toll-like receptor.

Candidate Homo sapiens genes, from OCR of the figure and alias matching: MYD88, IRAK1, IRAK4, TRAF6
